Curated chemical-gene interactions, Comparative Toxicogenomics Database
Organism: Oryctolagus cuniculus

Interactions in context:
- ABCC1 protein results in increased export of the compound (PMID 17404811)
- Diclofenac inhibits the reaction [ABCC1 protein results in increased export of the compound] (PMID 17404811)
- Flurbiprofen inhibits the reaction [ABCC1 protein results in increased export of the compound] (PMID 17404811)
- Indomethacin inhibits the reaction [ABCC1 protein results in increased export of the compound] (PMID 17404811)
- Ofloxacin inhibits the reaction [ABCC1 protein results in increased export of the compound] (PMID 17404811)
- Probenecid inhibits the reaction [ABCC1 protein results in increased export of the compound] (PMID 17404811)
- Sodium Azide inhibits the reaction [ABCC1 protein results in increased export of the compound] (PMID 17404811)

Compound: Fluorescein (MeSH D019793)
